Drug: Calcium carbimide (INN)
KEGG drug D03288

## Properties
* Formula: Ca. CN2
* Exact mass: 79.9687
* Mol weight: 80.10

## Efficacy
* Antialcohol dependence, Alcohol sensitizer

## Classification
* Anatomical Therapeutic Chemical (ATC) classification > N NERVOUS SYSTEM > N07 OTHER NERVOUS SYSTEM DRUGS > N07B DRUGS USED IN ADDICTIVE DISORDERS > N07BB Drugs used in alcohol dependence > N07BB02 Calcium carbimide

## Comment
* Same as: C19113
* ATC code: N07BB02

## Cross-references
* CAS: 156-62-7
* PubChem: 17397439
* ChEBI: 64301
* LigandBox: D03288
* J-GLOBAL: J98.816B
